Pathway figure: Biotransformation of Tyr to DOPA (1), which is catalyzed by mouse tyrosine hydroxylase and requires molecular oxygen and the cofactor MH4
Paper: PMC12631008
